MNXR135877: Lysophospholipase L2 (acyltransferase, 2-acyl-glycerophosphoglycerol, n-C16:1)

Reaction: sn-glycero-3-phospho-(1'-rac-glycerol) + acyl phosphatidylglycerol hexadec-9-enoyl = 2-Acyl-sn-glycero-3-phosphoglycerol hexadec-9-enoyl + Phosphatidylglycerol dihexadec-9-enoyl
Not balanced or not checked.
Compounds:
- sn-glycero-3-phospho-(1'-rac-glycerol) (MNXM1106891; chebi:84515), C6H14O8P, charge -1, SMILES O=P([O-])(OCC(O)CO)OC[C@H](O)CO
- acyl phosphatidylglycerol hexadec-9-enoyl (MNXM148030; seedM:cpd15406)
- 2-Acyl-sn-glycero-3-phosphoglycerol hexadec-9-enoyl (MNXM146499; seedM:cpd15347)
- Phosphatidylglycerol dihexadec-9-enoyl (MNXM739993; seedM:cpd15539)

The same reaction in each source database:
- ModelSEED rxn08835 (Lysophospholipase L2 (acyltransferase, 2-acyl-glycerophosphoglycerol, n-C16:1); LPLIPAL2ATG161): 2-Acyl-sn-glycero-3-phosphoglycerol hexadec-9-enoyl + Phosphatidylglycerol dihexadec-9-enoyl = Glycerophosphoglycerol + acyl phosphatidylglycerol hexadec-9-enoyl
